Adenylo-succinic acid = AMP + Fumaric acid ( Alanine,Aspartic acid and Asparagine metabolism )

Organism: Homo sapiens
Source: INOH (Pathway Commons 12) MI0020226

Steps:

Reaction 1: Lyase process
Reaction: Adenylo-succinic acid <=> Fumaric acid + AMP
Location: cell
Catalyst: ADSL
Where:
  Adenylo-succinic acid = N(6)-(1,2-dicarboxyethyl)-AMP

Genes (1): ADSL